Caption: Imbalances in ROS and redox cycles lead to contrasting outcomes in normal and cancer cells. (A) ROS are intracellularly produced by NADPH oxidases and dual oxidases (NOX/DUOX) through mitochondrial oxidative phosphorylation and in peroxisomes. Their interconversion (orange circle) occurs through enzyme catalyzed and non-catalyzed reactions. For instance, metal-catalyzed Fenton reactions produce HO• from and H2O2. Under low ROS levels, these oxidants control important signaling reactions, activating transcription factors, regulating pathways and controlling cell growth and differentiation. Under high ROS levels, oxidation of lipids, nucleic acids, and proteins is toxic and may disturb pathways and lead to cell death. (B) Normal and cancer cells present important differences in their responses to oxidative stress. Under normal conditions, ROS production is low and antioxidant defenses are sufficient to prevent toxic damage. Under oxidative stress, the promoted production of ROS overcomes the cell's capacity for detoxification and results in increased toxic damage and pathway disruption, which may lead to mitochondrial dysfunction, mutagenesis and ultimately apoptosis. In turn, cancer cells are under constant oxidative stress, which through upregulation of antioxidant defenses, prevents apoptosis while maintaining ROS toxicity. Arrows indicate fluxes, increasing from dashed to continuous, in red. , superoxide; H2O2, hydrogen peroxide; HO•, hydroxyl radical; SOD, superoxide dismutase.
Paper: New Challenges to Study Heterogeneity in Cancer Redox Metabolism. Rui Benfeitas, et al. Front Cell Dev Biol. 2017;5:65. PMC5504267, F1
Pathway figure: Imbalances in ROS and redox cycles lead to contrasting outcomes in normal and cancer cells
